Candidate Homo sapiens genes, from OCR of the figure and alias matching: IRF2BP2, FOS, JUN

Caption: The NFAT signaling pathway. Representation of NFAT activation and translocation to the nucleus. The triggering of a G-protein-coupled or tyrosine-kinase receptor leads to the activation of phospholipase C, which promotes the hydrolysis of phosphatidylinositol-4,5-biphosphate (PIP2), producing diacylglycerol and inositol-1,4,5-triphosphate (IP3). Then, IP3 binds to IP3R and induces the release of Ca2+ ions from the endoplasmic reticulum to the cytoplasm, depleting the intracellular stores. The depletion of calcium stores induces the activation of the stromal interaction molecule, which promotes the opening of calcium release-activated channel in the plasma, leading to the sustained increase in the cytoplasmic calcium levels. Next, the Ca2+ ions bind to calmodulin and activate the phosphatase calcineurin. Calcineurin dephosphorylates specific serine residues in NFAT. Dephosphorylated NFAT undergoes a conformational change exposing its NLS and translocates to the nucleus. In the nucleus, NFAT binds to DNA alone or in cooperation with other nuclear partner proteins, activated by other signaling pathways, to regulate gene expression. To reverse its activation, NFAT kinases rephosphorylate NFAT and promote the concealment of its NLS and exposure of the NES, redirecting NFAT to the cytoplasm
Paper: Cell cycle and apoptosis regulation by NFAT transcription factors: new roles for an old player. G P Mognol, et al. Cell Death Dis. 2016 Apr;7(4):e2199. PMC4855676, F2
Pathway figure: NFAT signaling pathway
